# tocopherol cyclase
KEGG ortholog K09834
Symbol: VTE1, SXD1
EC: 5.5.1.24

Reactions catalysed:
* 2,3-Dimethyl-5-phytylquinol <=> gamma-Tocopherol (R07502)
* 2-Methyl-6-phytylquinol <=> delta-Tocopherol (R07503)
* delta-Tocotrienol <=> 6-Geranylgeranyl-2-methylbenzene-1,4-diol (R10623)
* gamma-Tocotrienol <=> 6-Geranylgeranyl-2,3-dimethylbenzene-1,4-diol (R10624)

Pathways:
* Ubiquinone and other terpenoid-quinone biosynthesis (map00130)
* Metabolic pathways (map01100)
* Biosynthesis of secondary metabolites (map01110)
* Biosynthesis of cofactors (map01240)

Modules:
* Tocopherol/tocotorienol biosynthesis, homogentisate + phytyl/geranylgeranyl-PP => tocopherol/tocotorienol (M00112)

Functional classification:
* Enzymes > 5. Isomerases > 5.5  Intramolecular lyases > 5.5.1  Intramolecular lyases (only sub-subclass identified to date) > 5.5.1.24  tocopherol cyclase

Genes in model organisms:
* Arabidopsis thaliana (thale cress): VTE1
* Oryza sativa japonica (Japanese rice): OsJ_06237
* Synechocystis sp. PCC 6803: slr1737

Cross-references:
* GO: 0009976

References:
* Sattler SE et al. Characterization of tocopherol cyclases from higher plants and cyanobacteria. Evolutionary implications for tocopherol synthesis and function. Plant Physiol 132:2184-95 (2003) doi:10.1104/pp.103.024257
